MNXR114593: reaction in the MetaNetX namespace

Reaction: FADH2 + 6'-Oxogentamicin X2 + 6 H(+) = FAD + gentamicin X2
Mass and charge balanced.

The same reaction in each source database:
- KEGG R11295: Gentamicin X2 + FAD <=> 6'-Oxogentamicin X2 + FADH2
